MNXR140579: reaction in the MetaNetX namespace

Reaction: (-)-microperfuranone + 2 diphosphate + CO2 + 2 AMP = 2 ATP + 2 3-phenylpyruvate + H2O
Mass and charge balanced.
Compounds:
- (-)-microperfuranone (MNXM100911; chebi:64974), C17H14O3, charge 0, SMILES O=C1OC(O)C(CC2=CC=CC=C2)=C1C1=CC=CC=C1
- diphosphate (MNXM11; chebi:33019), HO7P2, charge -3, SMILES [H]OP(=O)([O-])OP(=O)([O-])[O-]
- CO2 (MNXM13; chebi:16526), CO2, charge 0, SMILES O=C=O
- AMP (MNXM728294; chebi:456215), C10H12N5O7P, charge -2, SMILES NC1=NC=NC2=C1N=CN2[C@@H]1O[C@H](COP(=O)([O-])[O-])[C@@H](O)[C@H]1O
- ATP (MNXM3; chebi:30616), C10H12N5O13P3, charge -4, SMILES NC1=NC=NC2=C1N=CN2[C@@H]1O[C@H](COP(=O)([O-])OP(=O)([O-])OP(=O)([O-])[O-])[C@@H](O)[C@H]1O
- 3-phenylpyruvate (MNXM730221; chebi:18005), C9H7O3, charge -1, SMILES O=C([O-])C(=O)CC1=CC=CC=C1
- H2O (WATER; mnx:WATER), H2O, charge 0, SMILES [H]O[H]
EC numbers: 6.3.2

The same reaction in each source database:
- MetaCyc RXN-15813: 2 3-phenyl-2-oxopropanoate + 2 ATP + H2O => (-)-microperfuranone + 2 AMP + 2 diphosphate + CO2
- ModelSEED rxn45791: H2O + 2 ATP + 2 Phenylpyruvate = CO2 + 2 PPi + 2 AMP + 2 H+ + (-)-4-benzyl-5-hydroxy-3-phenyl-2(5H)-furanone
